TMEM189-UBE2V1: innate immunity interactions
Curated in InnateDB. Organism: Homo sapiens.

Complex of 4 interactors (ubiquitination reaction; Traf6 as enzyme, Traf6 as enzyme target, UBE2N as enzyme, TMEM189-UBE2V1 as enzyme). enzymatic study, PMID 18617513
Complex of 5 interactors (ubiquitination reaction; BIRC2 as enzyme, BIRC2 as enzyme target, UBA1 as enzyme, UBE2N as enzyme, TMEM189-UBE2V1 as enzyme). enzymatic study, embryonic kidney cell line, PMID 18570872
Complex of 5 interactors (ubiquitination reaction; BIRC3 as enzyme, BIRC3 as enzyme target, UBA1 as enzyme, UBE2N as enzyme, TMEM189-UBE2V1 as enzyme). enzymatic study, embryonic kidney cell line, PMID 18570872
Complex of 5 interactors (ubiquitination reaction; BIRC3 as enzyme, RIPK1 as enzyme target, UBA1 as enzyme, UBE2N as enzyme, TMEM189-UBE2V1 as enzyme). enzymatic study, embryonic kidney cell line, PMID 18570872
Complex of 5 interactors (ubiquitination reaction; PELI1 as enzyme, RIPK1 as enzyme target, UBA1 as enzyme, UBE2N as enzyme, TMEM189-UBE2V1 as enzyme). enzymatic study, PMID 19734906
Complex of 5 interactors (ubiquitination reaction; Rnf41 as enzyme, Myd88 as enzyme target, UBE2D1 as enzyme, UBE2N as enzyme, TMEM189-UBE2V1 as enzyme). enzymatic study, PMID 19483718
Complex of 5 interactors (ubiquitination reaction; Rnf41 as enzyme, Tbk1 as enzyme target, UBE2D1 as enzyme, UBE2N as enzyme, TMEM189-UBE2V1 as enzyme). enzymatic study, PMID 19483718